Rbm27: innate immunity interactions
Curated in InnateDB. Organism: Mus musculus.

- Stat4 interacts with Rbm27 (transcriptional regulation; Rbm27 dna). chromatin immunoprecipitation array, CD4-positive helper T cell, PMID 19710469